Proposed model of novel role of AQP1 in tumor biology
Aquaporins as diagnostic and therapeutic targets in cancer: How far we are?. Jian Wang, et al. J Transl Med. 2015;13:96. PMC4382841, F4

Proposed model of novel role of AQP1 in tumor biology. Tumor cells increase glycose consumption to produce lactic acid, which results in excess H+ production and intracellular acidosis. The increase in glycolytic intermediates may up-regulate AQP1, LDH, and cathepsin B through the E-box/ChoRE. Excess H+ and HCO3- are catalyzed by intracellular CAII to produce H2O and CO2. The reaction-generated H2O is transported to extracellular space to aviod cytotoxic edema by up-regluated AQP1. CO2 may or may not leave the cells through AQP1. Membrane-bound extracellular CA IX and XII may regenerate H+ from extracellular H2O and CO2, thus leading to shutting H+ from the intracellular to the extracellular space to keep the acidification of the extracellular compartment. The acid extracellular environment promotes cells to release cathepsin B, a proteolytic enzyme involved in tumor invasion. AQP1 can induce the activity of RhoA and Rac to increase tumor migration and metastasis. The detailed role of AQP1 in this pathway need more studies.

Automatic matches of the figure's words to Homo sapiens gene names (unchecked): EGFR, AQP1, RHOA
Automatic matches of the figure's words to Mus musculus gene names (unchecked): Egfr, Aqp1, ras, Rhoa, Eo, Poo
